Organism: Homo sapiens
Source: CollecTRI2
Regulator class: DNA-binding transcription factor
Content: signed links from curated resources and from text mining of abstracts (ExTRI2); counts in brackets are statements of an increase or a decrease

Activated targets (1):
- LGALS1 (galectin 1): ExTRI2 (2 up, 0 down); PMID 26413750

Repressed targets (7):
- CDKN1A (cyclin dependent kinase inhibitor 1A): ExTRI2; PMID 22815056
- CHAC1 (ChaC glutathione specific gamma-glutamylcyclotransferase 1): ExTRI2 (0 up, 2 down); PMID 28686580
- FSCN1 (fascin actin-bundling protein 1): ExTRI2 (2 up, 1 down); PMID 35069968
- HBG1 (hemoglobin subunit gamma 1): ExTRI2 (0 up, 3 down); PMID 31300855, 36614221, 25092918, 26897028, 28851297
- IFNB1 (interferon beta 1): ExTRI2; PMID 31413131
- IRF3 (interferon regulatory factor 3): GOA; PMID 31413131
- NANOG (Nanog homeobox): ExTRI2 (0 up, 4 down); PMID 29505757

Regulator: LYAR (Ly1 antibody reactive)
